a [prolipoprotein]-S-1,2-diacyl-sn-glyceryl-L-cysteine (cpd34685) in ModelSEED biochemistry

formula C8H10NO5R4S, charge 1; SMILES *[NH2+][C@@H](CSC[C@@H](COC(*)=O)OC(*)=O)C(*)=O

Synonyms: S-1,2-diacyl-sn-glyceryl-L-cysteine residue

MetaCyc MONOMER0-4342; ChEBI 140658

Formed in:
- L-1-PHOSPHATIDYL-GLYCEROL + L-Cysteine-Desulfurases <=> H+ + DL-Glyceryl 1-phosphate + a [prolipoprotein]-S-1,2-diacyl-sn-glyceryl-L-cysteine (rxn45211, EC 2.5.1.145)
Consumed in:
- H2O + a [prolipoprotein]-S-1,2-diacyl-sn-glyceryl-L-cysteine <=> Diacylglycerol-Prolipoproteins + Lipoprotein-signal-peptide (rxn47893, EC 3.4.23.36)